Organism: Homo sapiens
Source: DisGeNet, disease

Members (3):
1. ALB, IL6, TNFRSF1B

Category: Hypoalbuminemia